N-acetylneuraminate degradation in Lactiplantibacillus plantarum (strain ATCC BAA-793 / NCIMB 8826 / WCFS1) (Lactobacillus plantarum)

Class: Amino-sugar metabolism

Sub-pathway: D-fructose 6-phosphate from N-acetylneuraminate
Step 1 of 5: N-acetylneuraminate lyase, gene nanA (lp_3568), UniProt P59407, EC 4.1.3.3
  aceneuramate = aldehydo-N-acetyl-D-mannosamine + pyruvate [RHEA:23296] PMID:21317263
  Location: Cytoplasm
  Function: Catalyzes the reversible aldol cleavage of N-acetylneuraminic acid (sialic acid; Neu5Ac) to form pyruvate and N-acetylmannosamine (ManNAc) via a Schiff base intermediate.
  Evidence for the pathway: by sequence model
Step 3 of 5: N-acetylmannosamine-6-phosphate 2-epimerase, gene nanE (lp_3571), UniProt P59441, EC 5.1.3.9
  an N-acyl-D-mannosamine 6-phosphate => an N-acyl-D-glucosamine 6-phosphate [RHEA:23932]
  aldehydo-N-acetyl-D-mannosamine 6-phosphate => N-acetyl-D-glucosamine 6-phosphate [RHEA:25257]
  Function: Epimerase involved in the degradation of sialic acid. Converts N-acetylmannosamine-6-phosphate (ManNAc-6-P) to N-acetylglucosamine-6-phosphate (GlcNAc-6-P).
  Evidence for the pathway: by sequence model
Step 5 of 5: Glucosamine-6-phosphate deaminase, gene nagB (lp_0226), UniProt Q88ZS6, EC 3.5.99.6
  alpha-D-glucosamine 6-phosphate + H2O = beta-D-fructose 6-phosphate + NH4(+) [RHEA:12172]
  Function: Catalyzes the reversible isomerization-deamination of glucosamine 6-phosphate (GlcN6P) to form fructose 6-phosphate (Fru6P) and ammonium ion.
  Evidence for the pathway: by sequence model
